# SRC (SRC proto-oncogene, non-receptor tyrosine kinase)

Organism: Sus scrofa
Source: PhosphoSitePlus kinase-substrate dataset
Notation: residue and position, then seven residues on each side, with modifiable residues in lower case

Substrates (1):
- ATP4A (ATPase H+/K+ transporting subunit alpha): Y7 _MGKAENyELyQVEL in H-K_ATPase_N (in vitro, human kinase); Y10 KAENyELyQVELGPG in H-K_ATPase_N (in vitro, human kinase)
